luteolin-7-glucoside
organism not stated, Comparative Toxicogenomics Database, MeSH C066408

Effects on cell and tissue processes:
- luteolin-7-glucoside results in decreased alditol:NADP+ 1-oxidoreductase activity (PMID 25698248)
- luteolin-7-glucoside results in decreased alpha-glucosidase activity (PMID 25698248)
